L-serine biosynthesis in Escherichia coli O157:H7

Class: Amino-acid biosynthesis

Sub-pathway: L-serine from 3-phospho-D-glycerate
Step 1 of 3: D-3-phosphoglycerate dehydrogenase, gene serA (Z4251), UniProt P0A9T2, EC 1.1.1.95, 1.1.1.399
  (2R)-3-phosphoglycerate + NAD(+) = 3-phosphooxypyruvate + NADH + H(+) [RHEA:12641]
  (R)-2-hydroxyglutarate + NAD(+) = 2-oxoglutarate + NADH + H(+) [RHEA:49612]
  Regulation: Displays feedback inhibition by L-serine.
Step 2 of 3: Phosphoserine aminotransferase, gene serC (Z1253), UniProt Q8XEA7, EC 2.6.1.52
  O-phospho-L-serine + 2-oxoglutarate = 3-phosphooxypyruvate + L-glutamate [RHEA:14329]
  4-(phosphooxy)-L-threonine + 2-oxoglutarate = (R)-3-hydroxy-2-oxo-4-phosphooxybutanoate + L-glutamate [RHEA:16573]
  Cofactors: pyridoxal 5'-phosphate
  Location: Cytoplasm
  Evidence for the pathway: by sequence model
Step 3 of 3: Phosphoserine phosphatase, gene serB (Z5989), UniProt P0AGB1, EC 3.1.3.3
  O-phospho-L-serine + H2O = L-serine + phosphate [RHEA:21208]
  O-phospho-D-serine + H2O = D-serine + phosphate [RHEA:24873]
  Cofactors: Mg(2+)
